Pathway figure: Molecular mechanisms of IL‐1 release
Paper: “How to Release or Not Release, That Is the Question.” A Review of Interleukin‐1 Cellular Release Mechanisms in Vascular Inflammation. Evan Kidder, et al. J Am Heart Assoc. 2024 Mar 05;13(5). PMC10944040, F1
Text mining of the figure suggests these Homo sapiens genes: IL1R1, MYD88, TRAF6, TAB2, TAB3, IL1B, GSDMD, NLRP3

Caption: IL‐1 binding to IL‐1R1 results in a cascade of activation and phosphorylation, which ultimately promotes NF‐κB nuclear translocation and transcription and formation of pro‐IL‐1β. After the generation of pro‐IL‐1β (the inactive form of IL‐1β: 31 kDa), the inflammasome complex is assembled in response to a second stimulus, such as ATP activation of P2X7 receptors. Following this, the inflammasome complex is assembled, and procaspase‐1 is cleaved into active caspase‐1, which cleaves pro‐IL‐1 into various forms including the mature 17‐kDa IL‐1β. IL‐1β can be released as a soluble (membrane‐unbound/ free) or a vesicular (membrane‐bound) form. Throughout the decades of research on IL‐1β, different mechanisms for mature IL‐1β release have been proposed, suggesting that IL‐1 secretion is not a unified mechanism but rather the release varies according to cell type and is context‐ and stimulus‐dependent. The proposed mechanisms for soluble IL‐1 secretion are: microvesicular shedding mechanisms (A); exocytosis pathways of multivesicular bodies and /or exosome release (B); direct IL‐1 release through a hyperpermeable plasma membrane (C); IL‐1 release by lysosomal exocytosis (D): following caspase‐1 activation, secretory lysosomes fuse to the plasma membrane and release their IL‐1β contents by a process of exocytosis, release by gasdermin D or other pore (E). A combination of release mechanisms could occur in various repair or pathological settings. Boxes have also been depicted in this figure to show sites in the mechanistic release process of IL‐1 that would be affected by therapeutic intervention. Therapeutics mentioned are further expounded upon in the Table. GSDMD indicates gasdermin D; IL‐1β, interleukin‐1 beta; IL‐1R1, interleukin‐1 receptor type‐I; IL‐1Ra, IL‐1 receptor antagonist; IKKB, I‐kappa‐B kinase B; IRAK1/4, interleukin‐1 receptor‐associated kinase 1/4; NF‐κB, nuclear factor‐kappa B; NLRP3, nucleotide‐binding oligomerization domain, leucine‐rich repeat family pyrin domain‐containing 3; and TLR, toll‐like receptor
